Rffl (ring finger and FYVE like domain containing protein)
Mus musculus, UbiBrowser, known E3 ligase substrates

E3 family: RING

Substrates (2):
- Trp53 (transformation related protein 53): PMID 22199232
- Rffl (ring finger and FYVE like domain containing protein): PMID 22199232
